Compound: (-)-Laudanidine
KEGG compound C09555
Also called: (R)-Laudanine; 5-[((1R)-6,7-Dimethoxy-2-methyl-1,2,3,4-tetrahydroisoquinolin-1-yl)methyl]-2-methoxyphenol

Properties:
* Formula: C20H25NO4
* Exact mass: 343.1784
* Mol weight: 343.42

Reactions:
* (R)-Reticuline + S-Adenosyl-L-methionine <=> (-)-Laudanidine + S-Adenosyl-L-homocysteine (R10606, EC 2.1.1.291)

Classification:
* Phytochemical compounds > Alkaloids > Alkaloids derived from tyrosine > Isoquinoline alkaloids

Cross-references:
* CAS: 301-21-3
* PubChem: 11746
* ChEBI: 76105
* KNApSAcK: C00001875
* J-GLOBAL: J8.629K
